Reaction: ATP (MNXM3) + N-Acyl-D-mannosamine (MNXM731942) = ADP (MNXM40333) + an N-acyl-alpha-D-mannosamine 6-phosphate (MNXM8461)
Not balanced or not checked.
Compounds:
- ATP (MNXM3; chebi:30616), C10H12N5O13P3, charge -4, SMILES NC1=NC=NC2=C1N=CN2[C@@H]1O[C@H](COP(=O)([O-])OP(=O)([O-])OP(=O)([O-])[O-])[C@@H](O)[C@H]1O
- N-Acyl-D-mannosamine (MNXM731942; keggC:C00625), C7H12NO6*, charge 0, SMILES [*]C(=O)N[C@@H]1C(O)O[C@H](CO)[C@@H](O)[C@@H]1O
- ADP (MNXM40333; chebi:456216), C10H12N5O10P2, charge -3, SMILES NC1=NC=NC2=C1N=CN2[C@@H]1O[C@H](COP(=O)([O-])OP(=O)([O-])[O-])[C@@H](O)[C@H]1O
- an N-acyl-alpha-D-mannosamine 6-phosphate (MNXM8461; metacycM:CPD-841), C7H11NO9P*, charge -2, SMILES [*]C(=O)N[C@H]1[C@@H](O)[C@H](O)[C@@H](COP(=O)([O-])[O-])O[C@@H]1O

The same reaction in each source database:
- MetaCyc: an N-acyl-D-mannosamine + ATP = an N-acyl-alpha-D-mannosamine 6-phosphate + ADP + H+

Names: N-acylmannosamine kinase
EC numbers: 2.7.1.60 (N-acylmannosamine kinase)
Source identifiers: MetaCyc N-ACYLMANNOSAMINE-KINASE-RXN
MetaNetX MNXR116076
